A biosynthetic gene cluster
Organism: Fischerella sp. CENA161 (NCBI taxon 548826)
Biosynthetic class: NRPS, Type I; PKS
Locus: KX891213.1
Annotation: completeness unknown, quality questionable.

Genes, in cluster order
mcyH (AQH32478.1; 590 aa, - strand): ABC transporter. predicted role: transport
mcyI (AQH32479.1; 342 aa, - strand): phosphoglycerate dehydrogenase. predicted role: biosynthetic, additional; domains 2-Hacid_dh_C
mcyF (AQH32480.1; 262 aa, - strand): amino acid racemase
mcyE (AQH32481.1; 3511 aa, - strand): hybrid polyketide synthase/peptide synthetase. predicted role: biosynthetic; domain order PKS_KS(Hybrid-KS) - PKS_AT - PP-binding - cMT - Aminotran_3 - Condensation_LCL - AMP-binding - PCP - Condensation_LCL
mcyD (AQH32482.1; 3872 aa, - strand): type 1 polyketide synthase. predicted role: biosynthetic; domain order PKS_KS(Hybrid-KS) - PKS_AT - PKS_DH2 - cMT - PKS_KR - PKS_PP - PKS_KS(Hybrid-KS) - PKS_AT - PKS_DH2 - PKS_KR - PKS_PP
mcyG (AQH32483.1; 2639 aa, - strand): hybrid peptide synthetase/polyketide synthase. predicted role: biosynthetic; domain order CAL_domain - PCP - PKS_KS(Hybrid-KS) - PKS_AT - cMT - PKS_KR - PKS_PP
mcyA (AQH32484.1; 2787 aa, + strand): peptide synthetase. predicted role: biosynthetic; domain order AMP-binding - nMT - PCP - Condensation_DCL - AMP-binding - PCP - Epimerization - TIGR01720 - NRPS-COM_Cterm
mcyB (AQH32485.1; 2136 aa, + strand): peptide synthetase. predicted role: biosynthetic; domain order NRPS-COM_Nterm - Condensation_DCL - AMP-binding - PCP - Condensation_LCL - AMP-binding - PCP
mcyC (AQH32486.1; 1283 aa, + strand): peptide synthetase. predicted role: biosynthetic; domain order Condensation_LCL - AMP-binding - PCP - Thioesterase
mcyJ (AQH32487.1; 313 aa, + strand): O-methyl transferase. predicted role: biosynthetic, additional; domain order oMT

Assembly line
Modules named Unk have no recorded position, so they may be out of order or listed twice.
Module Unk01 on mcyE (NRPS type1): adenylation selecting glutamic acid [Structure-based inference; Sequence-based prediction; Mass spectrometry]
Module Unk02 on mcyA (NRPS type1): adenylation selecting serine [Structure-based inference; Sequence-based prediction; Mass spectrometry]
Module Unk03 on mcyA (NRPS type1): adenylation selecting alanine [Structure-based inference; Sequence-based prediction; Mass spectrometry]
Module Unk04 on mcyB (NRPS type1): adenylation selecting leucine [Structure-based inference; Sequence-based prediction; Mass spectrometry]
Module Unk05 on mcyB (NRPS type1): adenylation selecting tyrosine [Structure-based inference; Sequence-based prediction; Mass spectrometry]
Module Unk06 on mcyC (NRPS type1): adenylation selecting serine [Structure-based inference; Sequence-based prediction; Mass spectrometry]

References: PMID 29154789

This cluster makes microcystin-LR, microcystin-FR, microcystin-LA, microcystin-LAba and 3 more (MIBiG BGC0001667).

Compounds
microcystin-LR: C49H74N10O12, 994.5488 Da; SMILES C[C@H]1[C@@H](NC(=O)[C@@H](NC(=O)[C@H]([C@@H](NC(=O)[C@@H](NC(=O)[C@H](NC(=O)C(=C)N(C(=O)CC[C@@H](NC1=O)C(=O)O)C)C)CC(C)C)C(=O)O)C)CCCN=C(N)N)/C=C/C(=C/[C@H](C)[C@H](CC2=CC=CC=C2)OC)/C
microcystin-FR: C52H72N10O12, 1028.5331 Da; SMILES CO[C@@H](CC1=CC=CC=C1)[C@@H](C)\C=C(/C)\C=C\[C@@H]1NC(=O)[C@H](CCCNC(N)=N)NC(=O)[C@@H](C)[C@@H](NC(=O)[C@H](CC2=CC=CC=C2)NC(=O)[C@@H](C)NC(=O)C(=C)N(C)C(=O)CC[C@@H](NC(=O)[C@H]1C)C(O)=O)C(O)=O; database ids npatlas:NPA0266
microcystin-LA: C46H67N7O12, 909.4848 Da; SMILES C[C@H]1[C@@H](NC(=O)[C@@H](NC(=O)[C@H]([C@@H](NC(=O)[C@@H](NC(=O)[C@H](NC(=O)C(=C)N(C(=O)CC[C@@H](NC1=O)C(=O)O)C)C)CC(C)C)C(=O)O)C)C)/C=C/C(=C/[C@H](C)[C@H](CC2=CC=CC=C2)OC)/C
microcystin-LAba: C47H69N7O12, 923.5004 Da; SMILES C[C@H]1[C@@H](NC(=O)C(NC(=O)[C@H]([C@@H](NC(=O)[C@@H](NC(=O)[C@H](NC(=O)C(=C)N(C(=O)CC[C@@H](NC1=O)C(=O)O)C)C)CC(C)C)C(=O)O)C)(C)C)/C=C/C(=C/[C@H](C)[C@H](CC2=CC=CC=C2)OC)/C
microcystin-LM: C48H72N7O12S, 970.4960 Da; SMILES C[C@@H](/C=C(\C)/C=C/C([C@H](C)C(=O)N(C)[C@H](CC[C]=O)C(=O)O)NC(=O)[C@H](CCSC)NC(=O)[C@@H](C)[C@H](C(=O)O)NC(=O)[C@H](CC(C)C)NC(=O)[C@@H](C)NC(=O)C(=C)N)[C@H](CC1=CC=CC=C1)OC
microcystin-LV
microcystin-LL: C49H73N7O12, 951.5317 Da; SMILES C[C@H]1[C@@H](NC(=O)[C@@H](NC(=O)[C@H]([C@@H](NC(=O)[C@@H](NC(=O)C(NC(=O)C(=C)N(C(=O)CC[C@@H](NC1=O)C(=O)O)C)C)CC(C)C)C(=O)O)C)CC(C)C)/C=C/C(=C/[C@H](C)[C@H](CC2=CC=CC=C2)OC)/C